IRAK4 (interleukin-1 receptor-associated kinase 4)
Signalling relations curated in SPIKE. Organism: Homo sapiens.

- Member of: IRAK4:MyD88:activated TLR4 receptor (complex); IRAKs (family)
- Upstream: MYD88 activates (+) IRAK4 by physical interaction [Kawai 2006, PMID 16410796]
- Downstream: IRAK4 activates (+) IRAK1 by phosphorylation [Li 2010, PMID 19775907] [Li, S 2002, PMID 11960013]
- Interacts with: IL33R (Y2H) [PMID 17145710]; TRAF6 (IP) [PMID 11960013, 16189514]; MYD88 (IP) [PMID 11960013, 16189514]; PELI1 (Y2H) [PMID 12496252, 17145710]; PELI2 (Y2H) [PMID 17145710]; TBPL1 (IP) [PMID 16169070]; IRAK1 (Y2H) [PMID 17145710]